KDM4E (lysine demethylase 4E)
Homo sapiens, CollecTRI2

Regulator class: candidate transcription cofactor
Content: signed links from curated resources and from text mining of abstracts (ExTRI2); counts in brackets are statements of an increase or a decrease

Targets with no sign in the literature, given a positive sign by the database's default rules (2):
- BCL2L11 (BCL2 like 11): ExTRI2; PMID 34999051
- DDIT3 (DNA damage inducible transcript 3): ExTRI2; PMID 34999051
